taprostene
Type: synthetic organic

Targets:
IP receptor [PTGIR] (agonist, full agonist; pIC50 6.9; human; PMID 9156364)
IP receptor [PTGIR] (agonist, partial agonist; pKd 9.1; human; PMID 22480736)